Human-GEM: Beta oxidation of unsaturated fatty acids (n-9) (mitochondrial)
Organism: Homo sapiens
21 reactions and 12 genes.

- (13Z)-docosenoyl-CoA + FAD => FADH2 + trans,cis-2,13-docosadienoyl-CoA in the mitochondria. medium-chain acyl-CoA dehydrogenase ((13Z)-docosenoyl-CoA) (EC 1.3.8.7, 1.3.8.8, 1.3.8.9, 1.3.99.-), encoded by ACADVL or ACADL or ACADM or ACAD9.
- H2O + trans,cis-2,13-docosadienoyl-CoA => 3(S)-hydroxy-13-cis-docosenoyl-CoA in the mitochondria. hydroxyacyl-CoA dehydrogenase trifunctional multienzyme complex (trans,cis-2,13-docosadienoyl-CoA) (EC 4.2.1.17), encoded by HADHA.
- 3(S)-hydroxy-13-cis-docosenoyl-CoA + NAD+ => 3-oxo-13cis-docosenoyl-CoA + H+ + NADH in the mitochondria. 3-hydroxyacyl-CoA dehydrogenase (3(S)-hydroxy-13-cis-docosenoyl-CoA) (EC 1.1.1.35, 1.1.1.211), encoded by HADHA and HADHB.
- 3-oxo-13cis-docosenoyl-CoA + CoA => (11Z)-eicosenoyl-CoA + acetyl-CoA in the mitochondria. acetyl-CoA C-acyltransferase (3-oxo-13cis-docosenoyl-CoA) (EC 2.3.1.16, 1.1.1.211), encoded by HADHA and HADHB.
- (11Z)-eicosenoyl-CoA + FAD => FADH2 + trans,cis-2,11-eicosadienoyl-CoA in the mitochondria. medium-chain acyl-CoA dehydrogenase ((11Z)-eicosenoyl-CoA) (EC 1.3.8.7, 1.3.8.8, 1.3.8.9, 1.3.99.-), encoded by ACADVL or ACADL or ACADM or ACAD9.
- H2O + trans,cis-2,11-eicosadienoyl-CoA => 3(S)-hydroxy-11-cis-eicosenoyl-CoA in the mitochondria. hydroxyacyl-CoA dehydrogenase trifunctional multienzyme complex (trans,cis-2,11-eicosadienoyl-CoA) (EC 4.2.1.17), encoded by HADHA.
- 3(S)-hydroxy-11-cis-eicosenoyl-CoA + NAD+ => 3-oxo-11-cis-eicosenoyl-CoA + H+ + NADH in the mitochondria. 3-hydroxyacyl-CoA dehydrogenase (3(S)-hydroxy-11-cis-eicosenoyl-CoA) (EC 1.1.1.35, 1.1.1.211), encoded by HADHA and HADHB.
- 3-oxo-11-cis-eicosenoyl-CoA + CoA => acetyl-CoA + oleoyl-CoA in the mitochondria. acetyl-CoA C-acyltransferase (3-oxo-11-cis-eicosenoyl-CoA) (EC 2.3.1.16, 1.1.1.211), encoded by HADHA and HADHB.
- FAD + oleoyl-CoA => FADH2 + trans,cis-octadeca-2,9-dienoyl-CoA in the mitochondria. medium-chain acyl-CoA dehydrogenase (oleoyl-CoA) (EC 1.3.8.7, 1.3.8.8, 1.3.8.9, 1.3.99.-), encoded by ACADVL or ACADL or ACADM or ACAD9.
- H2O + trans,cis-octadeca-2,9-dienoyl-CoA => (S)-3-hydroxyoleyleoyl-CoA in the mitochondria. hydroxyacyl-CoA dehydrogenase trifunctional multienzyme complex (trans,cis-octadeca-2,9-dienoyl-CoA) (EC 4.2.1.17), encoded by HADHA.
- (S)-3-hydroxyoleyleoyl-CoA + NAD+ => 3-oxooleoyl-CoA + H+ + NADH in the mitochondria. 3-hydroxyacyl-CoA dehydrogenase ((S)-3-hydroxyoleyleoyl-CoA) (EC 1.1.1.35, 1.1.1.211), encoded by HADHA and HADHB.
- 3-oxooleoyl-CoA + CoA => 7-hexadecenoyl-CoA + acetyl-CoA in the mitochondria. acetyl-CoA C-acyltransferase (3-oxooleoyl-CoA) (EC 2.3.1.16, 1.1.1.211), encoded by HADHA and HADHB.
- 7-hexadecenoyl-CoA + FAD => FADH2 + trans,cis-hexadeca-2,7-dienoyl-CoA in the mitochondria. medium-chain acyl-CoA dehydrogenase (7-hexadecenoyl-CoA) (EC 1.3.8.7, 1.3.8.8, 1.3.8.9, 1.3.99.-), encoded by ACADVL or ACADL or ACADM or ACAD9. PMID 1047780, 8973539, 11135616.
- H2O + trans,cis-hexadeca-2,7-dienoyl-CoA => (S)-3-hydroxy-7-hexadecenoyl-CoA in the mitochondria. hydroxyacyl-CoA dehydrogenase trifunctional multienzyme complex (trans,cis-hexadeca-2,7-dienoyl-CoA) (EC 4.2.1.17), encoded by HADHA. PMID 9920399, 10407780, 9568246, 7923814.
- (S)-3-hydroxy-7-hexadecenoyl-CoA + NAD+ => 3-oxo-7-hexadecenoyl-CoA + H+ + NADH in the mitochondria. 3-hydroxyacyl-CoA dehydrogenase ((S)-3-hydroxy-7-hexadecenoyl-CoA) (EC 1.1.1.35, 1.1.1.211), encoded by (HADHA and HADHB) or HADH or HSD17B10. PMID 7923814, 8319713, 11427448, 9920399.
- 3-oxo-7-hexadecenoyl-CoA + CoA => 5-tetradecenoyl-CoA + acetyl-CoA in the mitochondria. acetyl-CoA C-acyltransferase (3-oxo-7-hexadecenoyl-CoA) (EC 2.3.1.16, 1.1.1.211), encoded by HADHA and HADHB. PMID 7923814, 9920399, 9568246.
- 5-tetradecenoyl-CoA + FAD => FADH2 + trans,cis-myristo-2,5-dienoyl-CoA in the mitochondria. medium-chain acyl-CoA dehydrogenase (5-tetradecenoyl-CoA) (EC 1.3.8.7, 1.3.8.8, 1.3.8.9, 1.3.99.-), encoded by ACADVL or ACADL or ACADM or ACAD9. PMID 1047780, 8973539, 11135616.
- H2O + trans,cis-myristo-2,5-dienoyl-CoA => cis-(3S)-hydroxytetradec-5-enoyl-CoA in the mitochondria. hydroxyacyl-CoA dehydrogenase trifunctional multienzyme complex (trans,cis-myristo-2,5-dienoyl-CoA) (EC 4.2.1.17), encoded by HADHA. PMID 9568246, 7923814, 9920399, 10407780.
- cis-(3S)-hydroxytetradec-5-enoyl-CoA + NAD+ => 3-oxomyrist-5-enoyl-CoA + H+ + NADH in the mitochondria. 3-hydroxyacyl-CoA dehydrogenase (cis-(3S)-hydroxytetradec-5-enoyl-CoA) (EC 1.1.1.35, 1.1.1.211), encoded by (HADHA and HADHB) or HADH or HSD17B10. PMID 8319713, 11427448, 9920399, 7923814.
- 3-oxomyrist-5-enoyl-CoA + CoA => (3Z)-dodecenoyl-CoA + acetyl-CoA in the mitochondria. acetyl-CoA C-acyltransferase (3-oxomyrist-5-enoyl-CoA) (EC 2.3.1.16, 1.1.1.211), encoded by (HADHA and HADHB) or ACAA2. PMID 9920399, 9568246, 7923814.
- (2E)-dodecenoyl-CoA <=> (3Z)-dodecenoyl-CoA in the mitochondria. 3-cis-Dodecenoyl-CoA delta3-cis-delta2-trans-isomerase (EC 5.3.3.8, 5.3.3.-), encoded by ECH1 or ECI1 or ECI2. PMID 8486162.